# ATP6AP1 protein (gene ATP6AP1, UniProt Q3MHZ3, BMDBP01970)

Organism: Bos taurus
Type: enzyme
General function: Involved in hydrogen ion transporting ATP synthase acti

## Associated metabolites
Hydrogen